# BTK inhibitor
KEGG drug group DG02022
Also called: Bruton's tyrosine kinase inhibitor

## Class
Antineoplastic
DG01918  Tyrosine kinase inhibitor

## Members
D10223  Ibrutinib (JAN/USAN)  <JP/US>
Acalabrutinib
D10893  Acalabrutinib (JAN/USAN/INN)  <JP>
D11720  Acalabrutinib maleate (USAN)
D12704  Acalabrutinib maleate hydrate (JAN)  <US>
D11422  Zanubrutinib (JAN/USAN/INN)  <JP/US>
D12160  Orelabrutinib (USAN/INN)
D12050  Pirtobrutinib (JAN/USAN)  <JP/US>
Tirabrutinib
D12594  Tirabrutinib (USAN/INN)
D11070  Tirabrutinib hydrochloride (JAN/USAN)  <JP>
D12285  Remibrutinib (JAN/USAN/INN)  <US>
Spebrutinib
D10730  Spebrutinib (USAN/INN)
D10731  Spebrutinib besylate (USAN)
Vecabrutinib
D11428  Vecabrutinib (USAN/INN)
D11502  Vecabrutinib succinate (USAN)
Docirbrutinib
D13142  Docirbrutinib (USAN/INN)
D13143  Docirbrutinib mesylate (USAN)
D11457  Fenebrutinib (USAN/INN)
D11478  Branebrutinib (USAN)
D11873  Rilzabrutinib (JAN/USAN/INN)  <US>
D12158  Elsubrutinib (USAN/INN)
D12213  Tolebrutinib (JAN/USAN/INN)
D12383  Edralbrutinib (USAN/INN)
D12467  Evobrutinib (USAN/INN)
D12489  Atuzabrutinib (USAN/INN)
D12504  Nemtabrutinib (USAN/INN)

## Comment
ATC code: L01EL
